Organism: Homo sapiens

Receptors in cell-cell communication lists:
EGF (Pro-epidermal growth factor): listed by Baccin 2019 (via LIANA), OmniPath ligrecextra; most lists have ligand and receptor the other way round
ADAM17 (Disintegrin and metalloproteinase domain-containing protein 17): listed by Cellinker (via LIANA); most lists have ligand and receptor the other way round
DLK1 (Protein delta homolog 1): listed by Cellinker (via LIANA)
NRG3 (Pro-neuregulin-3, membrane-bound isoform): listed by HPMR (via LIANA); most lists have ligand and receptor the other way round

Ligand: ERBB4
Protein name: Receptor tyrosine-protein kinase erbB-4